EC 3.1.7.6: farnesyl diphosphatase (BRENDA)
Reaction: (2E,6E)-farnesyl diphosphate + H2O = (2E,6E)-farnesol + diphosphate
Class: Hydrolases > Acting on ester bonds > Diphosphoric-monoester hydrolases
Synonyms: farnesyl diphosphatase, farnesyl pyrophosphatase, FPPase, Pho8DELTA62, pNPP/FPP phosphatase
BRENDA pathways: degradation of aromatic, nitrogen containing compounds
KEGG pathways: Aminobenzoate degradation; Microbial metabolism in diverse environments; Sesquiterpenoid and triterpenoid biosynthesis; Terpenoid backbone biosynthesis
MetaCyc pathways: all-trans-farnesol biosynthesis; juvenile hormone III biosynthesis II

Tsai, S.C.; Gaylor, J.L. Testicular sterols. V. Preparation and partial purification of a microsomal prenol pyrophosphate pyrophophohydrolase (1966), J. Biol. Chem., 241, 4043-4050.
Organisms: Rattus norvegicus
Natural substrates and products: (2E,6E)-farnesyl diphosphate + H2O -> (2E,6E)-farnesol + diphosphate (biosynthesis of acyclic sesquiterpenoids)
Substrates and products: (2E,6E)-farnesyl diphosphate + H2O -> (2E,6E)-farnesol + diphosphate (diphosphate is the major product, traces of phosphate. The amount of release of diphosphate is approximately equal to the amount of release of farnesol)
Metals and ions: Mg2+ (slight stimulation)
Activators (+): ATP (0.93 mM, stimulates)
Inhibitors (-): (2E,6E)-3,7,11-trimethyldodeca-2,6,10-trienoic acid; 3',5'-cAMP; arsenite (1 mM); isopentenyl diphosphate (competitive); no inhibition by 1 mM p-mercuribenzoate; Plasma albumin
Ki: 5.2 mM for isopentenyl diphosphate (pH 8.8, 37°C)
KM: 0.7-1.2 mM for (2E,6E)-farnesyl diphosphate (pH 8.8, 37°C)
Localisation: microsome
Source tissue: testis
pH optimum: 8.8
pH range: 8.5-9.1 (pH 8.5: about 40% of maximal activity, pH 9.1: about 65% of maximal activity)
Purification: partial

Ha, S.B.; Lee, D.E.; Lee, H.J.; Song, S.J.; Back, K. Activities of soluble and microsomal farnesyl diphosphatases in Datura stramonium (2003), Biol. Plant., 47, 477-479.
Organisms: Datura stramonium
Substrates and products: (2E,6E)-farnesyl diphosphate + H2O -> (2E,6E)-farnesol + diphosphate (product: diphosphate not determined)
Metals and ions: Mg2+-independent enzyme
Activators (+): ATP (0.05, 8% stimulation); isopentenyl diphosphate (20% stimulation of soluble enzyme at 0.1 mM, 20% stimulation of microsomal enzyme at 0.02 mM); p-nitrophenyl phosphate (0.05, 10% stimulation)
Inhibitors (-): geranyl diphosphate (16% inhibition of soluble enzyme at 0.1 mM. 26% inhibition of microsomal enzyme at 0.05 mM); geranylgeranyl diphosphate (0.05 mM, 16% inhibition of soluble enzyme, 38% inhibition of microsomal enzyme)
Expression: up-regulated (constitutively expressed at a high level in the soluble and the microsomal fraction)
Localisation: microsome (constitutively expressed at a high level in the soluble and the microsomal fraction); soluble (constitutively expressed at a high level in the soluble and the microsomal fraction)
Source tissue: flower (soluble farnesyl diphosphatase is highest in fruit and flower followed by root and leaf); fruit (soluble farnesyl diphosphatase is highest in fruit and flower followed by root and leaf); leaf (soluble farnesyl diphosphatase is highest in fruit and flower followed by root and leaf); root (soluble farnesyl diphosphatase is highest in fruit and flower followed by root and leaf. Root has the highest level of microsomal enzyme)
pH optimum: 5.2 (microsomal enzyme); 6 (soluble enzyme)
pH range: 4.5-6.8 (pH 4.5: about 55% of maximal activity, pH 6.8: about 60% of maximal activit, soluble enzyme); 5-6.8 (pH 5.0: about 60% of maximal activity, pH 6.8: about 65% of maximal activit, microsomal enzyme)

Nah, J.; Song, S.J.; Back, K. Partial characterization of farnesyl and geranylgeranyl diphosphatases induced in rice seedlings by UV-C irradiation (2001), Plant Cell Physiol., 42, 864-867.
Organisms: Oryza sativa
Protein: cv. Nakdong
Substrates and products: (2E,6E)-farnesyl diphosphate + H2O -> (2E,6E)-farnesol + diphosphate (product: diphosphate is not determined)
Metals and ions: Mg2+-independent enzyme
Inhibitors (-): geranyl diphosphate; geranylgeranyl diphosphate
Ki: 0.005 mM for geranylgeranyl diphosphate; 0.1 mM for geranyl diphosphate
Expression: up-regulated (maximally induced 36 h after UV-C irradiation and decreased until 60 h)
Localisation: microsome
Source tissue: seedling
pH optimum: 6.8
pH range: 6.3-7 (pH 6.3: about 80% of maximal activity, pH 7.0: about about 70% of maximal activity)
Names used: farnesyl diphosphatase

Hornby, J.M.; Kebaara, B.W.; Nickerson, K.W. Farnesol biosynthesis in Candida albicans: cellular response to sterol inhibition by zaragozic acid B (2003), Antimicrob. Agents Chemother., 47, 2366-2369.
Organisms: Candida albicans, Candida albicans A72
Substrates and products: (2E,6E)-farnesyl diphosphate + H2O -> (2E,6E)-farnesol + diphosphate (product: diphosphate not determined) [Candida albicans, Candida albicans A72]

Song, L. A soluble form of phosphatase in Saccharomyces cerevisiae capable of converting farnesyl diphosphate into E,E-farnesol (2006), Appl. Biochem. Biotechnol., 128, 149-158.
Organisms: Saccharomyces cerevisiae
Natural substrates and products: (2E,6E)-farnesyl diphosphate + H2O -> (2E,6E)-farnesol + diphosphate (biosynthesis of acyclic sesquiterpenoids)
Substrates and products: (2E,6E)-farnesyl diphosphate + H2O -> (2E,6E)-farnesol + diphosphate (the enzyme also hydrolyzes geranyl diphosphate and geranylgeranyl diphosphate to the corresponding alcohols); p-nitrophenyl phosphate + H2O -> p-nitrophenol + phosphate
Metals and ions: Ca2+ (2 mM, 2.2fold activation); 2 mM CuSO4 shows no effect; Zn2+ (2 mM, 1.4fold activation)
Activators (+): Triton X-100 (0.05 g/l, stimulates)
Inhibitors (-): Mg2+ (2 mM, 92% inhibition. 0.06 mM, no inhibition); Mn2+ (2 mM, 93% inhibition); 2 mM CuSO4 shows no effect; phosphate (2 mM, 85% inhibition)
Subunits: x * 60000, SDS-PAGE
Molecular weight: 60000 Da (x * 60000, SDS-PAGE)
pH optimum: 7
pH range: 7 (maximal activity at pH 7.0, less than 1% of maximal activity at pH 6.0, less than 10% of maximal activity at pH 8.5)
Temperature optimum: 30 °C (assay at)
Names used: Pho8DELTA62 (the purified phosphatase is a truncated Pho8 lacking 62 amino acids at the N-terminus and is designated Pho8DELTA62N); pNPP/FPP phosphatase

Bansal, V.S.; Vaidya, S. Characterization of two distinct allyl pyrophosphatase activities from rat liver microsomes (1994), Arch. Biochem. Biophys., 315, 393-399.
Organisms: Rattus norvegicus
Natural substrates and products: (2E,6E)-farnesyl diphosphate + H2O -> (2E,6E)-farnesol + diphosphate
Substrates and products: (2E,6E)-farnesyl diphosphate + H2O -> (2E,6E)-farnesol + diphosphate (product: diphosphate not determined)
Metals and ions: the activity is metal ion independent
Inhibitors (-): farnesyl monophosphate; geranylgeranyl diphosphate (potent noncompetitive inhibitor); zaragozic acid B (i.e. L694,581, mixed type inhibition at 0.04 mM. No inhibition by zaragozic acid A up to 0.1 mM)
IC50: 0.005 mM for geranylgeranyl diphosphate (pH 5.5, 37°C); 0.02 mM for zaragozic acid B; 0.07 mM for farnesyl monophosphate (pH 5.5, 37°C)
KM: the KM-value for (2E,6E)-farnesyl diphosphate increases with an increase in pH; 0.007 mM for (2E,6E)-farnesyl diphosphate (pH 5.5, 37°C)
Specific activity: 0.0068 µmol/min/mg
Localisation: microsome
Source tissue: liver
pH optimum: 5.5
pH range: 5-6.2 (pH 5.0: about 45% of maximal activity, pH 6.2: about 75% of maximal activity)
Names used: farnesyl pyrophosphatase; FPPase

Meigs, T.E.; Simoni, R.D. Farnesol as a regulator of HMG-CoA reductase degradation: characterization and role of farnesyl pyrophosphatase (1997), Arch. Biochem. Biophys., 345, 1-9.
Organisms: Cricetulus griseus
Substrates and products: (2E,6E)-farnesyl diphosphate + H2O -> (2E,6E)-farnesol + diphosphate
Inhibitors (-): (2E,6E)-farnesyl diphosphate (competitive); farnesyl diphosphate (0.25 mM, 80% inhibition); farnesyl monophosphate (0.07 mM, 35% inhibition); geranylgeranyl diphosphate (0.05 mM, 60% inhibition); NaF (100 mM, about 70% inhibition)
Ki: 0.37 mM for (2E,6E)-farnesyl diphosphate (pH 5.5, 37°C)
KM: 0.015 mM for (2E,6E)-farnesyl diphosphate (pH 5.5, 37°C)
Variants: up (enzyme activity increases under conditions of increased metabolic flow through the isoprenoid pathway)
pH optimum: 5.5 (assay at)
Temperature optimum: 37 °C (assay at)
Names used: farnesyl pyrophosphatase; FPPase

Flores-Sanchez, I.J.; Ortega-Lopez, J.M.; del Carmen Montes-Horcasitas, M.; Ramos-Valdivia, A.C. Biosynthesis of sterols and triterpenes in cell suspension cultures of Uncaria tomentosa (2002), Plant Cell Physiol., 43, 1502-1509.
Organisms: Uncaria tomentosa
Metals and ions: Mg2+ (activity is dependent on)
Expression: up-regulated (the flux of farnesyl diphosphate to farnesol is two times lower in cells elicited with pectin treatment than in control cells)
Source tissue: cell suspension culture